Relations of Homo sapiens OR10R2 in Comparative Toxicogenomics Database, through Pathway Commons

OR10R2 is affected by 2,3,7,8-tetrachlorodibenzodioxine [PMID 26159488]; benzo[a]pyrene [PMID 27901495]; endosulfan [PMID 26159488].